FLNB
Organism: Homo sapiens
Identifier: O75369
Protein name: Filamin-B

Regulation collected from pathway and interaction resources:
- FBLIM1 (Filamin-binding LIM protein 1) activates FLNB [HINT, HPRD, Lit-BM-17, SIGNOR; PMID 12496242, 33961781, 24165133]
- ASB2 (Ankyrin repeat and SOCS box protein 2) inhibits FLNB [SIGNOR; PMID 19300455]
- CUL5+ELOB+ELOC+RNF7 complex inhibits FLNB [SIGNOR; PMID 19300455]
- FOXP3 (Forkhead box protein P3) regulates transcription of FLNB [HTRIdb; PMID 20554955]
- Binding partners, no direction known: ATF7IP [HPRD, SPIKE; PMID 15231748]; CRK [DOMINO, SPIKE; PMID 17474147]; FLNA [HPRD, Lit-BM-17, SPIKE; PMID 12393796, 26496610, 17145710]; FLNB [HINT, HPRD; PMID 11807098, 12006559, 12393796, 23036857, 28652603]; GP1BA [HPRD, Lit-BM-17; PMID 9651345]; GRB2 [DOMINO, HINT, Lit-BM-17, SPIKE; PMID 17474147, 12577067, 17145710]; ITGB1 [HPRD, Lit-BM-17, Wang; PMID 11807098]; NCK1 [DOMINO, SPIKE; PMID 17474147]; NPHP1 [HPRD, SPIKE; PMID 12006559, 16713569]; PIK3R1 [DOMINO, SPIKE; PMID 17474147]; PLCG1 [DOMINO, InnateDB, SPIKE; PMID 17474147]; PSEN1 [HPRD, Lit-BM-17, SPIKE; PMID 9437013]; PSEN2 [HPRD, Lit-BM-17, SPIKE; PMID 9437013]; SMURF2 [HPRD, SPIKE; PMID 15231748]

Intercellular roles and location: intracellular
NetPath pathways: Epidermal growth factor receptor (EGFR); T Cell Receptor (TCR)